DNMT3B: innate immunity interactions
Curated in InnateDB. Organism: Homo sapiens.

DNMT3B interacts with CEBPD (physical association). chromatin immunoprecipitation assay, epithelial cell, cervical cancer cell line, PMID 18753137
DNMT3B interacts with IL8 (physical association; IL8 dna). chromatin immunoprecipitation assay, astrocyte, astrocytoma cell line, PMID 27913583